ZDS1 (SGD:S000004886)
Organism: Saccharomyces cerevisiae S288C
Type: Gene Ontology causal activity model

Annotated activities:
- ZDS1 acts in regulation of protein localization [mutant phenotype: PMID 18762578]
- ZDS1 acts in mRNA export from nucleus [mutant phenotype: PMID 15619606]
- ZDS1 acts in heterochromatin formation [mutant phenotype: PMID 10662670]
- ZDS1 acts in establishment of cell polarity [genetic interaction: PMID 8816439]
- ZDS1 acts in positive regulation of G2/M transition of mitotic cell cycle [mutant phenotype: PMID 21536748]
- ZDS1 has protein phosphatase inhibitor activity [genetic interaction: PMID 18762578]
- ZDS1 has protein phosphatase inhibitor activity; input CDC55 [mutant phenotype: PMID 18762578]
Other statements:
- ZDS1 (located in cellular bud neck) [direct assay: PMID 21536748]
- ZDS1 (located in cellular bud tip) [direct assay: PMID 8816439]
- ZDS1 (located in cytoplasm) [direct assay: PMID 21536748]
- ZDS1 (located in incipient cellular bud site) [direct assay: PMID 8816439]